Reaction: methylmenaquinone 7 [side 1] + succinate [side 2] = methymenaquinol 7 [side 1] + fumarate [side 2]
Not balanced or not checked. Transport between compartments.
Compounds:
- methylmenaquinone 7 (MNXM1755; seedM:cpd17027)
- succinate (MNXM25; chebi:30031), C4H4O4, charge -2, SMILES O=C([O-])CCC(=O)[O-]
- methymenaquinol 7 (MNXM1843; seedM:cpd17026)
- fumarate (MNXM737340; chebi:29806), C4H2O4, charge -2, SMILES O=C([O-])/C=C/C(=O)[O-]

The same reaction in each source database:
- ModelSEED: Fumarate [inside] + methymenaquinol 7 [outside] = Succinate [inside] + methylmenaquinone 7 [outside]

Names: succinate dehydrogenase (methylmenaquinol 7: 0proton); FRD9
EC numbers: 1.3.99.1 (Deleted entry)
Source identifiers: ModelSEED rxn13707
MetaNetX MNXR137660
